# SATB2 (SATB homeobox 2)

Organism: Homo sapiens
Source: TRRUST v2
Content: regulatory links found by sentence-based text mining and checked by hand

Activated targets (1):
- UPF3B (UPF3B regulator of nonsense mediated mRNA decay): PMID 23925499

Repressed targets (1):
- TP63 (tumor protein p63): PMID 21965674
